EC 2.4.1.342: alpha-maltose-1-phosphate synthase (BRENDA)
MetaCyc pathways: glycogen biosynthesis III (from alpha-maltose 1-phosphate)

Protein in Mycobacterium tuberculosis: glgM (P9WMZ1) [Koliwer-Brandl 2016]
Natural substrates and products in Mycobacterium tuberculosis: ADP-alpha-D-glucose + alpha-D-glucose-1-phosphate -> ADP + alpha-maltose-1-phosphate [Koliwer-Brandl 2016]
Inhibitors (-) in Mycobacterium tuberculosis: alpha-D-glucose-1-phosphate (substrate inhibition) [Koliwer-Brandl 2016]
Ki in Mycobacterium tuberculosis: 0.578 mM for alpha-D-glucose-1-phosphate (with 0.5 mM ADP-alpha-D-glucose, at pH 7.0 and 37°C) [Koliwer-Brandl 2016]; 0.895 mM for alpha-D-glucose-1-phosphate (with 4.0 mM ADP-alpha-D-glucose, at pH 7.0 and 37°C) [Koliwer-Brandl 2016]; 1.45 mM for alpha-D-glucose-1-phosphate (with 0.1 mM ADP-alpha-D-glucose, at pH 7.0 and 37°C) [Koliwer-Brandl 2016]
KM in Mycobacterium tuberculosis: 0.046 mM for ADP-alpha-D-glucose (with 4.0 mM alpha-D-glucose-1-phosphate, at pH 7.0 and 37°C) [Koliwer-Brandl 2016]; 0.063 mM for ADP-alpha-D-glucose (with 2.5 mM alpha-D-glucose-1-phosphate, at pH 7.0 and 37°C) [Koliwer-Brandl 2016]; 0.121 mM for ADP-alpha-D-glucose (with 1.0 mM alpha-D-glucose-1-phosphate, at pH 7.0 and 37°C) [Koliwer-Brandl 2016]; 0.145 mM for ADP-alpha-D-glucose (with 0.25 mM alpha-D-glucose-1-phosphate, at pH 7.0 and 37°C) [Koliwer-Brandl 2016]; 0.578 mM for alpha-D-glucose-1-phosphate (with 0.5 mM ADP-alpha-D-glucose, at pH 7.0 and 37°C) [Koliwer-Brandl 2016]; 0.695 mM for alpha-D-glucose-1-phosphate (with 4.0 mM ADP-alpha-D-glucose, at pH 7.0 and 37°C) [Koliwer-Brandl 2016]; 0.816 mM for alpha-D-glucose-1-phosphate (with 0.1 mM ADP-alpha-D-glucose, at pH 7.0 and 37°C) [Koliwer-Brandl 2016]
kcat in Mycobacterium tuberculosis: 15.4 s-1 for ADP-alpha-D-glucose (with 4.0 mM alpha-D-glucose-1-phosphate, at pH 7.0 and 37°C) [Koliwer-Brandl 2016]; 19.8 s-1 for ADP-alpha-D-glucose (with 2.5 mM alpha-D-glucose-1-phosphate, at pH 7.0 and 37°C) [Koliwer-Brandl 2016]; 20 s-1 for ADP-alpha-D-glucose (with 0.25 mM alpha-D-glucose-1-phosphate, at pH 7.0 and 37°C) [Koliwer-Brandl 2016]; 29.2 s-1 for ADP-alpha-D-glucose (with 1.0 mM alpha-D-glucose-1-phosphate, at pH 7.0 and 37°C) [Koliwer-Brandl 2016]; 39 s-1 for alpha-D-glucose-1-phosphate (with 0.1 mM ADP-alpha-D-glucose, at pH 7.0 and 37°C) [Koliwer-Brandl 2016]; 80.6 s-1 for alpha-D-glucose-1-phosphate (with 4.0 mM ADP-alpha-D-glucose, at pH 7.0 and 37°C) [Koliwer-Brandl 2016]; 97.9 s-1 for alpha-D-glucose-1-phosphate (with 0.5 mM ADP-alpha-D-glucose, at pH 7.0 and 37°C) [Koliwer-Brandl 2016]
Cloning in Mycobacterium tuberculosis: expressed in Mycobaterium smegmatis mc2155 [Koliwer-Brandl 2016]
Purification in Mycobacterium tuberculosis: HisTrap column chromatography and Superdex 200 gel filtration [Koliwer-Brandl 2016]
Names used in Mycobacterium tuberculosis: glgA [Koliwer-Brandl 2016]; glgM [Koliwer-Brandl 2016]

Protein in Mycolicibacterium smegmatis: glgM (A0R2E2) [Syson 2020]
Substrates and products in Mycolicibacterium smegmatis: enzyme follows a ternary complex mechanism, whereby ADP-glucose binds to the enzyme before D-glucose 1-phosphate. GlgM shows no detecable glycogen synthase activity [Syson 2020]
Inhibitors (-) in Mycolicibacterium smegmatis: D-glucose 1-phosphate (substrate inhibition above 4 mM) [Syson 2020]
pH optimum in Mycolicibacterium smegmatis: 6 [Syson 2020]
Temperature optimum in Mycolicibacterium smegmatis: 40 °C [Syson 2020]
Crystal structure in Mycolicibacterium smegmatis: structure at 1.9 A resolution. GlgM shares a GT-B fold with bacterial glycogen synthases [Syson 2020]
Names used in Mycolicibacterium smegmatis: glgM [Syson 2020]

Protein in Mycobacterium tuberculosis H37Rv: glgM (P9WMZ1) [Koliwer-Brandl 2016]
Natural substrates and products in Mycobacterium tuberculosis H37Rv: ADP-alpha-D-glucose + alpha-D-glucose-1-phosphate -> ADP + alpha-maltose-1-phosphate [Koliwer-Brandl 2016]

Protein in Mycolicibacterium smegmatis ATCC 700084: glgM (A0R2E2) [Syson 2020]
Substrates and products in Mycolicibacterium smegmatis ATCC 700084: enzyme follows a ternary complex mechanism, whereby ADP-glucose binds to the enzyme before D-glucose 1-phosphate. GlgM shows no detecable glycogen synthase activity [Syson 2020]

References:
[Koliwer-Brandl 2016] Koliwer-Brandl, H.; Syson, K.; van de Weerd, R.; Chandra, G.; Appelmelk, B.; Alber, M.; Ioerger, T.; Jacobs, W.J.; Geurtsen, J.; Bornemann, S.; Kalscheuer, R. Metabolic network for the biosynthesis of intra- and extracellular alpha-glucans required for virulence of Mycobacterium tuberculosis (2016), PLoS Pathog., 12, e1005768.
[Syson 2020] Syson, K.; Stevenson, C.; Lawson, D.; Bornemann, S. Structure of the Mycobacterium smegmatis alpha-maltose-1-phosphate synthase GlgM (2020), Acta Crystallogr. Sect. F, 76, 175-181.